cytochrome c55X
KEGG ortholog K19344
Symbol: nirC

Functional classification
KEGG Orthology (KO) > Not Included in Pathway or Brite > Unclassified: metabolism > Energy metabolism

Genes in model organisms
Pseudomonas aeruginosa PAO1: nirC

Cross-references
COG: COG2010

References
Kawasaki S et al. Sequencing and characterization of the downstream region of the genes encoding nitrite reductase and cytochrome c-551 (nirSM) from Pseudomonas aeruginosa: identification of the gene necessary for biosynthesis of heme d1. Gene 167:87-91 (1995) PMID:8566817
de Boer AP et al. Isolation, sequencing and mutational analysis of a gene cluster involved in nitrite reduction in Paracoccus denitrificans. Antonie Van Leeuwenhoek 66:111-27 (1994) PMID:7747927
